Organism: Geobacillus thermodenitrificans (strain NG80-2)

Member: N-acetylmuramic acid 6-phosphate etherase, gene murQ (GTNG_1878), UniProt A4IPI2, EC 4.2.1.126
  N-acetyl-D-muramate 6-phosphate + H2O = N-acetyl-D-glucosamine 6-phosphate + (R)-lactate [RHEA:26410]
  Function: Specifically catalyzes the cleavage of the D-lactyl ether substituent of MurNAc 6-phosphate, producing GlcNAc 6-phosphate and D-lactate.
  Evidence for the pathway: by sequence model

Pathway: N-acetylmuramate degradation (amino-sugar metabolism) in Geobacillus thermodenitrificans (strain NG80-2).
